Reaction: ITP + D-Glucose <-> IDP + D-Glucose 6-phosphate (SABIO-RK)

Homo sapiens: hexokinase (EC 2.7.1.1), HK1 (P19367). Source: Multiple forms of  Human Red Blood Cell Hexokinase (PMID 7061426).
  D-Glucose + ITP => IDP + D-Glucose 6-phosphate; tissue erythrocyte; pH 8.1, 37 °C; Km(ITP) 0.005 M
  D-Glucose + ITP => IDP + D-Glucose 6-phosphate; tissue erythrocyte; pH 8.1, 37 °C; Km(ITP) 0.008 M
  D-Glucose + ITP => D-Glucose 6-phosphate + IDP; tissue erythrocyte; pH 8.1, 37 °C; Km(ITP) 0.01 M
Oryctolagus cuniculus: hexokinase (EC 2.7.1.1). Source: Solubilization, purification, and properties of rabbit brain hexokinase (PMID 7114848).
  ITP + D-Glucose => IDP + D-Glucose 6-phosphate; tissue brain; rate law Michaelis-Menten; pH 8.1, 37 °C; Km(ITP) 0.01 M, concentration(D-Glucose) 0.005 M
Oryctolagus cuniculus: hexokinase (EC 2.7.1.1). Source: Rabbit red blood cell hexokinase. Evidence for two distinct forms, and their purification and characterization from reticulocytes (PMID 7263629).
  ITP + D-Glucose => IDP + D-Glucose 6-phosphate; tissue reticulocyte; pH 8.1, 37 °C; concentration(D-Glucose) 0.005 M, Km(ITP) 0.0045 M
  ITP + D-Glucose => D-Glucose 6-phosphate + IDP; tissue reticulocyte; pH 8.1, 37 °C; concentration(D-Glucose) 0.005 M, Km(ITP) 0.012 M
Oryctolagus cuniculus: hexokinase (EC 2.7.1.1). Source: Rabbit red blood cell hexokinase. Purification and properties (PMID 7354051).
  ITP + D-Glucose => IDP + D-Glucose 6-phosphate; tissue erythrocyte; rate law Michaelis-Menten; pH 8.1, 37 °C; Km(ITP) 0.0019 M, concentration(D-Glucose) 0.005 M
Rattus norvegicus: hexokinase (EC 2.7.1.1), Gck (P17712). Source: Kinetics of hexokinase D ('glucokinase') with inosine triphosphate as phosphate donor. Loss of kinetic co-operativity with respect to glucose (PMID 3663182).
  ITP + D-Glucose => IDP + D-Glucose 6-phosphate; tissue liver; rate law Michaelis-Menten; pH 8, 30 °C; Vmax 3.75e-06 katal l^-1, Km(ITP) 0.0045 M, concentration(ITP) 0.0005 to 0.015 M, concentration(D-Glucose) 0.001 M
  D-Glucose + ITP => IDP + D-Glucose 6-phosphate; tissue liver; rate law Michaelis-Menten; pH 8, 30 °C; concentration(D-Glucose) 0.05 M, concentration(ITP) 0.0005 to 0.015 M, Vmax 2.183e-05 katal l^-1, Km(ITP) 0.011 M
Sus scrofa: hexokinase (EC 2.7.1.1).
  ITP + D-Glucose => D-Glucose 6-phosphate + IDP; rate law Michaelis-Menten; pH 8.1, 30 °C; Km(ITP) 0.0025 M, concentration(D-Glucose) 0.0003 M, Vmax 2.167e-09 katal
Trypanosoma cruzi: hexokinase (EC 2.7.1.1).
  ITP + D-Glucose => D-Glucose 6-phosphate + IDP; rate law Michaelis-Menten; pH 7.4, 37 °C; Km(ITP) 0.001 M, concentration(D-Glucose) 0.01 M
Trypanosoma cruzi: hexokinase (EC 2.7.1.1), Tc00.1047053508951.20 (Q4D3P5), Tc00.1047053510121.20 (Q4DQ27). Source: Regulation of energy metabolism in Trypanosoma (Schizotrypanum) cruzi epimastigotes. I. Hexokinase and phosphofructokinase (PMID 6235452).
  D-Glucose + ITP => D-Glucose 6-phosphate + IDP; tissue epimastigote; rate law Michaelis-Menten; pH 7.6, 25 °C; concentration(unknown compound) 0.08 to 0.12 mg/ml, concentration(D-Glucose) 0.002 M, concentration(ITP) 2e-05 to 0.001 M, Km(ITP) 0.00069 M